TCF20 (transcription factor 20 (AR1))
Signalling relations curated in SPIKE. Organism: Homo sapiens.

Upstream: ATM regulates (effect not stated) TCF20 by phosphorylation [Matsuoka 2007, PMID 17525332]
Interacts with: MAPK14 (Y2H) [PMID 20936779]